Organism: Homo sapiens
Source: miRTarBase
Content: experimentally tested microRNA to target interactions; genes are those of the organism named

Weak evidence from HITS-CLIP, PMID 19536157 (2):
C10orf71, USP6NL

Weak evidence from HITS-CLIP, PMID 23313552 (4):
- C3orf36 (chromosome 3 putative open reading frame 36)
- FZD6 (frizzled class receptor 6)
- GEMIN4 (gem nuclear organelle associated protein 4)
- INSIG1 (insulin induced gene 1)

Weak evidence from HITS-CLIP, PMID 23706177 (2):
CDKAL1, COX6B1

Weak evidence from HITS-CLIP, PMID 23824327 (18):
ZNF592 PDZD2 TMX4 SUB1 OGFRL1 ANTXR2 GABRB2 CORO2A MIEF1 CLIC6 STAG2 CYB561A3 JMJD1C CD86 SRARP DNAH17 ICOSLG MSRB1

Weak evidence from HITS-CLIP, PMID 27418678 (6):
- ADAMTS4 (ADAM metallopeptidase with thrombospondin type 1 motif 4)
- KNSTRN (kinetochore localized astrin (SPAG5) binding protein)
- THRB (thyroid hormone receptor beta)
- CEP43 (centrosomal protein 43)
- WFDC6 (WAP four-disulfide core domain 6)
- TAGLN (transgelin)

Weak evidence from PAR-CLIP, PMID 20371350 (9):
- CEBPG (CCAAT enhancer binding protein gamma)
- COX5B (cytochrome c oxidase subunit 5B)
- UQCC6 (ubiquinol-cytochrome c reductase complex assembly factor 6)
- TMEM98 (transmembrane protein 98)
- RPS16 (ribosomal protein S16)
- PLD5 (phospholipase D family member 5)
- SURF4 (surfeit 4)
- FLVCR1 (FLVCR choline and heme transporter 1)
- ZNF644 (zinc finger protein 644)

Weak evidence from PAR-CLIP, PMID 21572407 (11):
CCDC127, DCTPP1, GTF2E2, HSPA1B, PPP2CA, RBM12B, SLC35E2B, SLC7A2, SOBP, TMCC1, ZNF460

Weak evidence from PAR-CLIP, PMID 22012620 (4):
ERBIN BCL2L15 TPR CFAP97D1

Weak evidence from PAR-CLIP, PMID 22100165 (16):
ERP44, NKX6-1, ARK2C, ST6GAL1, ZNF623, OGT, FAM9C, FAM168A, HSBP1, XPO7, LUZP1, SEPHS1, CENPN, CD1D, METRN, NUTM2E

Weak evidence from PAR-CLIP, PMID 22291592 (1):
NAV1

Weak evidence from PAR-CLIP, PMID 23446348 (4):
- H2AC19 (H2A clustered histone 19)
- H2BC8 (H2B clustered histone 8)
- SLC46A1 (solute carrier family 46 member 1)
- H2AC18 (H2A clustered histone 18)

Weak evidence from PAR-CLIP, PMID 23592263 (7):
LONRF1, CARNMT1, SHMT2, FOS, MRPS21, XYLB, SLC38A2

Weak evidence from PAR-CLIP, PMID 24398324 (4):
AGO2 ZNG1E CELSR3 ZNG1A

Weak evidence from PAR-CLIP, PMID 26701625 (3):
SMCR8 ANKRD46 MLX

Weak evidence from PAR-CLIP, PMID 27292025 (3):
- BTG2 (BTG anti-proliferation factor 2)
- MAN1A2 (mannosidase alpha class 1A member 2)
- RAP2C (RAP2C, member of RAS oncogene family)

microRNA: hsa-miR-8081
